EC 6.3.2.15: UDP-N-acetylmuramoylalanyl-D-glutamyl-2,6-diamino-pimelate-D-alanyl-D-alanine ligase (BRENDA)
Class: Ligases > Forming carbon-nitrogen bonds > Acid—amino-acid ligases (peptide synthases)
deleted